KANK2 (Homo sapiens): relations recorded in Comparative Toxicogenomics Database
Pathway Commons computed the links between genes from records about chemicals. Many just mean that two genes share a chemical or a treatment in the cited papers.

KANK2 is affected by 2,2',4,4'-Tetrabromodiphenyl ether [PMID 31675489]; 2,3,7,8-tetrachlorodibenzodioxine [PMID 20106945]; 2,4,6-tribromophenol [PMID 31675489]; 2,4-dibromophenyl 2,4,6-tribromophenyl ether [PMID 31675489]; 3,3',5,5'-tetrabromobisphenol A [PMID 31675489]; Arsenic [PMID 25304211]; CGP 52608 [PMID 28238834]; FR900359 [PMID 37730182]; Lactic Acid [PMID 30851411]; N(alpha)-methyl-L-tryptophan [PMID 31054353]; Zinc deficiency [PMID 18356318]; acrolein [PMID 32699268]; aflatoxin B1 [PMID 27153756]; alpha phellandrene [PMID 25075043]; alpha-pinene [PMID 32699268]; atrazine [PMID 22378314]; benzo[a]pyrene [PMID 27901495]; bisphenol A [PMID 31601247, 31675489]; cadmium atom [PMID 24376830]; caffeine [PMID 35688186]; cisplatin [PMID 27594783]; coumarin [PMID 35688186]; cyclosporin A [PMID 20106945, 25562108, 27989131]; decabromodiphenyl ether [PMID 31675489]; dicrotophos [PMID 28302478].
KANK2 is affected by doxorubicin [PMID 29803840]; entinostat [PMID 27188386]; isotretinoin [PMID 20436886]; ivermectin [PMID 32959892]; nickel atom [PMID 25583101]; ozone [PMID 32699268]; paracetamol [PMID 22230336, 26690555, 32479839]; phenobarbital [PMID 19159669]; potassium dichromate [PMID 23718831]; quercetin [PMID 35688186]; temozolomide [PMID 31758290]; tert-butyl hydroperoxide [PMID 15336504]; thapsigargin [PMID 22378314]; trichostatin A [PMID 28542535]; valproic acid [PMID 17963808, 25979313, 29154799]; volatile organic compound [PMID 32699268].
KANK2 is in a complex with RORA.